Organism: Homo sapiens
Category: Protein Pathway / Stress-Activated Signaling; Apoptosis Signaling; Gene Regulatory; Cellular Response

Summary
p53, named for its apparent molecular mass of 53 kilodaltons via SDS-PAGE analysis, is a protein that functions as a tumour suppressor and plays an important role in cell cycle regulation and cancer prevention. Over 50% of all cancers are theorized to involve p53-inactivating mutations. DNA damage, activated oncogenes, and oxidative stress can all produce stress signals to activate the p53 protein which is a transcriptional activator of >2500 p53-regulated genes. Activation of p53-regulated genes will lead to cellular senescence, cell cycle arrest, or apoptosis. Activated p53-regulated genes will also communicate with nearby cells for the purpose of DNA repair or feedback loop set-up that can either strengthen or weaken the stress responses of the p53 protein.

Regulation
Apoptosis regulator Bcl-2 activates (+) Apoptosis regulator Bcl-2
Cyclin-dependent kinase inhibitor 1 activates (+) Cyclin-dependent kinase inhibitor 1
CDC2-PCNA-CCNB1-GADD45B complex (CCNB1, CDK1, GADD45B, PCNA) activates (+) [G1/S-specific cyclin-D1:Cyclin-dependent kinase 4:Proliferating cell nuclear antigen]
[G1/S-specific cyclin-D1:Cyclin-dependent kinase 4:Proliferating cell nuclear antigen] activates (+) [Retinoblastoma-associated protein:Transcription factor E2F1]
Proliferating cell nuclear antigen activates (+) [G1/S-specific cyclin-D1:Cyclin-dependent kinase 4:Proliferating cell nuclear antigen]
[Cyclin-dependent kinase 2:Proliferating cell nuclear antigen:G1/S-specific cyclin-E1] activates (+) [Retinoblastoma-associated protein:Transcription factor E2F1]
[Retinoblastoma-associated protein:Transcription factor E2F1] activates (+) [Phosphate:Retinoblastoma-associated protein]
Apoptosis regulator BAX (BAX) inhibits (-) Apoptosis regulator Bcl-2 (BCL2)
Apoptosis regulator Bcl-2 (BCL2) inhibits (-) Apoptotic protease-activating factor 1 (APAF1)
Apoptosis regulator BAX activates (+) Apoptosis regulator BAX

Proteins
Cell division protein kinase 1 (CDK1, P06493); Growth arrest and DNA damage-inducible protein GADD45 beta (GADD45B, O75293); Proliferating cell nuclear antigen (PCNA, P12004); Retinoblastoma-associated protein (RB1, P06400); G1/S-specific cyclin-D1 (CCND1, P24385); G1/S-specific cyclin-E1 (CCNE1, P24864); Cyclin-dependent kinase 2 (CDK2, P24941); Transcription factor E2F1 (E2F1, Q01094); Cyclin-dependent kinase 4 (CDK4, P11802); Cyclin-dependent kinase inhibitor 1 (CDKN1A, P38936); Apoptosis regulator BAX (BAX, Q07812); Apoptosis regulator Bcl-2 (BCL2, P10415); Apoptotic protease-activating factor 1 (APAF1, O14727); G2/mitotic-specific cyclin-B1 (CCNB1, P14635)

Metabolites
Phosphate

References
PMID 28558959, PMID 22911014, PMID 18431400, PMID 19776744, PMID 1339299, PMID 3523487, PMID 1508712, PMID 7607685, PMID 8358790, PMID 9920818, PMID 4006916, PMID 2946935, PMID 3894933, PMID 8589678, PMID 8665503, PMID 9199932, PMID 11351297, PMID 9450543, PMID 10608892

Pathway: p53 Signaling Pathway (SMP0063782, PW064774)